Complex: Mannosyl phosphorylinositol ceramide synthase SUR1-CSG2
Organism: Saccharomyces cerevisiae S288C
Complex Portal accession: CPX-1739
Also called: SUR1:CSG2; CSG1-CSG2; Csg1p-Csg2p

Catalyzes the addition of mannosyl to phosphorylinositol ceramide, and essential step in the synthesis of mannosylinositol phosphorylceramide. Function in the Golgi. Preferentially active against IPC-B and IPC-C in comparison with Mannosyl phosphorylinositol ceramide synthase CSH1-CSG2 (CPX-1740).

Gene Ontology: mannosyltransferase activity (GO:0000030); mannosyltransferase complex (GO:0031501); Golgi apparatus (GO:0005794); mannosyl diphosphorylinositol ceramide metabolic process (GO:0006676)

Components:
SUR1 (Mannosyl phosphorylinositol ceramide synthase SUR1, UniProt P33300)
CSG2 (Mannosyl phosphorylinositol ceramide synthase regulatory protein CSG2, UniProt P35206)

EC: 2.4
Evidence: physical interaction evidence used in manual assertion (ECO:0000353); intact:EBI-2476987
References: PMID 12954640